# Rosaprostol (INN)
KEGG drug D02719

Properties
* Formula: C18H34O3
* Exact mass: 298.2508
* Mol weight: 298.46

Efficacy
* Anti-ulcerative, Prostaglandin F receptor agonist

Targets
* PTGFR

Pathways of the targets
* Calcium signaling pathway (hsa04020)
* Neuroactive ligand-receptor interaction (hsa04080)

Interactions
* DDI search

Class
* Hormonal agent
* DG01961  Prostaglandin derivative
* DG01960  Prostaglandin F derivative

Classification
* Drug groups > Hormonal agent > DG01961  Prostaglandin derivative > DG01960  Prostaglandin F derivative
* Target-based classification of drugs > G Protein-coupled receptors > Rhodopsin family > Prostaglandin > PTGFR

Comment
* prostaglandin derivative
* Gastric mucosal protectant

Cross-references
* CAS: 56695-65-9
* PubChem: 17396886
* LigandBox: D02719
* NIKKAJI: J22.207K
